CD0652 regulon
Clostridium difficile 630, RegPrecise 3

Biological process: Multidrug resistance; Multidrug efflux
Regulator family: GntR/Others
Regulator locus tag: CD0652, CD2023
Regulog: CD0652 - Clostridia-2
Regulator type: Transcription factor
Size: 6 genes in 2 operons
Method: comparative genomics reconstruction; positions are relative to the first gene's start codon

Regulated operons:
Operon CD0652-BH0652-BH0653
  Site: AGTGTATAGTGTGTATATAATAACATCACACTGAAAATG at -60 (score 5.2)
  CD0652: Transcriptional regulator, GntR family
  BH0652 (CD0653): ABC-type multidrug transport system, ATPase component
  BH0653 (CD0654): ABC-type multidrug transport system, permease component
Operon CD0652-BH0652-BH0653
  Site: TTTATATAATGTGTATATACTATATATACAATTTAAGGA at -48 (score 7.4)
  CD0652 (CD2023): Transcriptional regulator, GntR family
  BH0652 (CD2024): ABC-type multidrug transport system, ATPase component
  BH0653 (CD2025): ABC-type multidrug transport system, permease component
